# Lipopolysaccharide Biosynthesis (SMP0000851, PW000831)

Organism: Escherichia coli
Category: Metabolite Pathway / Metabolic

## Summary
E. coli lipid A is synthesized on the cytoplasmic surface of the inner membrane. Starting with either the fructose 6-phosphate produced by glycolysis and pyruvate dehydrogenase or obtained from the interaction with D-fructose interacting with a mannose PTS permease. Fructose 6-phosphate interacts with L-glutamine through a D-fructose-6-phosphate aminotransferase resulting into a L-glutamic acid and a glucosamine 6-phosphate. The latter compound is isomerized through a phosphoglucosamine mutase resulting a glucosamine 1-phosphate. This compound is acetylated, interacting with acetyl-CoA through a bifunctional protein glmU resulting in a Coenzyme A, hydrogen ion and N-acetyl-glucosamine 1-phosphate. The latter interacts with UTP and hydrogen ion through the bifunctional protein glmU resulting in a pyrophosphate and a UDP-N-acetylglucosamine. UDP-N-acetylglucosamine iinteracts with (3R)-3-hydroxymyristoyl-[acp] through an UDP-N-acetylglucosamine acyltransferase resulting in a holo-[acp] and a UDP-3-O[(3R)-3-hydroxymyristoyl]-N-acetyl-alpha-D-glucosamine. The latter continues and reacts with water through UDP-3-O-acyl-N-acetylglucosamine deacetylase resulting in an acetic acid and UDP-3-O-(3-hydroxymyristoyl)-α-D-glucosamine. The latter compound interacts with (3R)-3-hydroxymyristoyl-[acp] through UDP-3-O-(R-3-hydroxymyristoyl)-glucosamine N-acyltransferase releasing a hydrogen ion, a holo-acp and UDP-2-N,3-O-bis[(3R)-3-hydroxytetradecanoyl]-α-D-glucosamine. The latter compound is hydrolase by interacting with water and a UDP-2,3-diacylglucosamine hydrolase resulting in UMP, hydrogen ion and 2,3-bis[(3R)-3-hydroxymyristoyl]-α-D-glucosaminyl 1-phosphate. The latter interacts with a UDP-2-N,3-O-bis[(3R)-3-hydroxytetradecanoyl]-α-D-glucosamine through a lipid A disaccharide synthase resulting in a release of UDP, hydrogen ion and a lipid A disaccharide. The lipid A disaccharide is phosphorylated by an ATP mediated tetraacyldisaccharide 4'-kinase resulting in the release of hydrogen ion and lipid IVA. A D-ribulose 5-phosphate is isomerized with D-arabinose 5-phosphate isomerase 2 resulting in a D-arabinose 5-phosphate. D-arabinose 5-phosphate interacts with water and phosphoenolpyruvic acid through a 3-deoxy-D-manno-octulosonate 8-phosphate synthase resulting in the release of phosphate and 3-deoxy-D-manno-octulosonate 8-phosphate. This compound interacts with water through a 3-deoxy-D-manno-octulosonate 8-phosphate phosphatase thus releasing a phosphate and a 3-deoxy-D-manno-octulosonate. The latter compound interacts with CTP through a 3-deoxy-D-manno-octulosonate cytidylyltransferase resulting in a pyrophosphate and CMP-3-deoxy-α-D-manno-octulosonate. CMP-3-deoxy-α-D-manno-octulosonate and lipid IVA interact with each other through a KDO transferase resulting in CMP, hydrogen ion and alpha-Kdo-(2-->6)-lipid IVA. The latter compound reacts with CMP-3-deoxy-α-D-manno-octulosonate through a KDO transferase resulting in a CMP, hydrogen ion, and a a-Kdo-(2->4)-a-Kdo-(2->6)-lipid IVA. The latter compound can either react with a palmitoleoyl-acp through a palmitoleoyl acyltransferase resulting in the release of a holo-acyl carriere protein and a Kdo2-palmitoleoyl-lipid IVa which in turn reacts with a myristoyl-acp through a myristoyl-acp dependent acyltransferase resulting in a release of a holo-acp and a Kdo2-lipid A, cold adapted, or it can interact with a dodecanoyl-[acp] lauroyl acyltransferase resulting in a holo-[acp] and a (KDO)2-(lauroyl)-lipid IVA. The latter compound reacts with a myristoyl-[acp] through a myristoyl-acyl carrier protein (ACP)-dependent acyltransferase resulting in a holo-[acp], (KDO)2-lipid A. The latter compound reacts with ADP-L-glycero-beta-D-manno-heptose through ADP-heptose:LPS heptosyltransferase I resulting hydrogen ion, ADP, heptosyl-KDO2-lipid A. The latter compound interacts with ADP-L-glycero-beta-D-manno-heptose through ADP-heptose:LPS heptosyltransferase II resulting in ADP, hydrogen ion and (heptosyl)2-Kdo2-lipid A. The latter compound UDP-glucose interacts with (heptosyl)2-Kdo2-lipid A resulting in UDP, hydrogen ion and glucosyl-(heptosyl)2-Kdo2-lipid A. Glucosyl-(heptosyl)2-Kdo2-lipid A (Escherichia coli) is phosphorylated through an ATP-mediated lipopolysaccharide core heptose (I) kinase resulting in ADP, hydrogen ion and glucosyl-(heptosyl)2-Kdo2-lipid A-phosphate. The latter compound interacts with ADP-L-glycero-beta-D-manno-heptose through a lipopolysaccharide core heptosyl transferase III resulting in ADP, hydrogen ion, and glucosyl-(heptosyl)3-Kdo2-lipid A-phosphate. The latter compound is phosphorylated through an ATP-driven lipopolysaccharide core heptose (II) kinase resulting in ADP, hydrogen ion and glucosyl-(heptosyl)3-Kdo2-lipid A-bisphosphate. The latter compound interacts with UDP-alpha-D-galactose through a UDP-D-galactose:(glucosyl)lipopolysaccharide-1,6-D-galactosyltransferase resulting in a UDP, a hydrogen ion and a galactosyl-glucosyl-(heptosyl)3-Kdo2-lipid A-bisphosphate. The latter compound interacts with UDP-glucose through a (glucosyl)LPS α-1,3-glucosyltransferase resulting in a hydrogen ion, a UDP and galactosyl-(glucosyl)2-(heptosyl)3-Kdo2-lipid A-bisphosphate. This compound then interacts with UDP-glucose through a UDP-glucose:(glucosyl)LPS α-1,2-glucosyltransferase resulting in UDP, a hydrogen ion and galactosyl-(glucosyl)3-(heptosyl)3-Kdo2-lipid A-bisphosphate. This compound then interacts with ADP-L-glycero-beta-D-manno-heptose through a lipopolysaccharide core biosynthesis; heptosyl transferase IV; probably hexose transferase resulting in a Lipid A-core. A lipid A-core is then exported into the periplasmic space by a lipopolysaccharide ABC transporter. The lipid A-core is then flipped to the outer surface of the inner membrane by the ATP-binding cassette (ABC) transporter, MsbA. An additional integral membrane protein, YhjD, has recently been implicated in LPS export across the IM. The smallest LPS derivative that supports viability in E. coli is lipid IVA. However, it requires mutations in either MsbA or YhjD, to suppress the normally lethal consequence of an incomplete lipid A . Recent studies with deletion mutants implicate the periplasmic protein LptA, the cytosolic protein LptB, and the IM proteins LptC, LptF, and LptG in the subsequent transport of nascent LPS to the outer membrane (OM), where the LptD/LptE complex flips LPS to the outer surface.

## Steps
1. UDP-α-D-galactose <=> UDP-D-Galacto-1,4-furanose; enzyme: UDP-galactopyranose mutase (glf); EC 5.4.99.9
2. D-Ribulose 5-phosphate => D-Arabinose 5-phosphate; enzyme: D-arabinose 5-phosphate isomerase (gutQ), D-arabinose 5-phosphate isomerase 2 (kdsD); EC 5.3.1.13
3. Water + Phosphoenolpyruvic acid + D-Arabinose 5-phosphate => 3-deoxy-D-manno-octulosonate 8-phosphate + Phosphate; enzyme: 3-deoxy-D-manno-octulosonate 8-phosphate synthase (kdsA); EC 2.5.1.55
4. 3-deoxy-D-manno-octulosonate 8-phosphate + Water => 3-deoxy-D-manno-octulosonate + Phosphate; enzyme: 3-deoxy-D-manno-octulosonate 8-phosphate phosphatase (kdsC); EC 3.1.3.45
5. 3-deoxy-D-manno-octulosonate + Cytidine triphosphate => CMP-3-deoxy-α-D-manno-octulosonate + Pyrophosphate; enzyme: 3-deoxy-manno-octulosonate cytidylyltransferase (kdsB); EC 2.7.7.38
6. D-Fructose [Periplasmic Space] + HPr - phosphorylated [Cytosol] => HPr [Cytosol] + Fructose 6-phosphate [Cytosol]; enzyme: mannose PTS permease (manY, manZ, manX) in Inner Membrane
7. L-Glutamine + Fructose 6-phosphate => L-Glutamic acid + Glucosamine 6-phosphate; enzyme: D-fructose-6-phosphate aminotransferase (glmS); in Cytosol
8. Glucosamine 6-phosphate <=> Glucosamine-1P; enzyme: Phosphoglucosamine mutase (glmM); EC 5.4.2.10
9. Acetyl-CoA + Glucosamine-1P => N-Acetyl-glucosamine 1-phosphate + Coenzyme A + Hydrogen Ion; enzyme: fused N-acetylglucosamine-1-phosphate uridyltransferase and glucosamine-1-phosphate acetyltransferase (glmU); EC 2.7.7.23
10. N-Acetyl-glucosamine 1-phosphate + Hydrogen Ion + Uridine triphosphate => Uridine diphosphate-N-acetylglucosamine + Pyrophosphate; enzyme: fused N-acetylglucosamine-1-phosphate uridyltransferase and glucosamine-1-phosphate acetyltransferase (glmU)
11. (3R)-3-hydroxymyristoyl-[acp] + Uridine diphosphate-N-acetylglucosamine => UDP-3-O-[(3R)-3-hydroxymyristoyl]-N-acetyl-α-D-glucosamine + a holo-[acyl-carrier protein]; enzyme: Acyl-[acyl-carrier-protein]--UDP-N-acetylglucosamine O-acyltransferase (lpxA); EC 2.3.1.129; in Cytosol
12. Water + UDP-3-O-[(3R)-3-hydroxymyristoyl]-N-acetyl-α-D-glucosamine => UDP-3-O-(3-hydroxymyristoyl)-α-D-glucosamine + Acetic acid; enzyme: UDP-3-O-[3-hydroxymyristoyl] N-acetylglucosamine deacetylase (lpxC); EC 3.5.1.-
13. (3R)-3-hydroxymyristoyl-[acp] + UDP-3-O-(3-hydroxymyristoyl)-α-D-glucosamine => a holo-[acyl-carrier protein] + Hydrogen Ion + UDP-2-N,3-O-bis[(3R)-3-hydroxytetradecanoyl]-α-D-glucosamine; enzyme: UDP-3-O-(R-3-hydroxymyristoyl)-glucosamine N-acyltransferase (lpxD); EC 2.3.1.191
14. UDP-2-N,3-O-bis[(3R)-3-hydroxytetradecanoyl]-α-D-glucosamine + Water => Hydrogen Ion + 2,3-bis[(3R)-3-hydroxymyristoyl]-α-D-glucosaminyl 1-phosphate + Uridine 5'-monophosphate; enzyme: UDP-2,3-diacylglucosamine hydrolase (lpxH); EC 3.6.1.54; in Cytosol
15. 2,3-bis[(3R)-3-hydroxymyristoyl]-α-D-glucosaminyl 1-phosphate + UDP-2-N,3-O-bis[(3R)-3-hydroxytetradecanoyl]-α-D-glucosamine => UDP + Hydrogen Ion + lipid A disaccharide; enzyme: lipid A disaccharide synthase (lpxB); EC 2.4.1.182
16. lipid A disaccharide + Adenosine triphosphate => lipid IVA + Adenosine diphosphate + Hydrogen Ion; enzyme: Tetraacyldisaccharide 4'-kinase (lpxK); EC 2.7.1.130; in Cytosol
17. lipid IVA + CMP-3-deoxy-α-D-manno-octulosonate => Cytidine monophosphate + Hydrogen Ion + α-Kdo-(2→6)-lipid IVA; enzyme: 3-deoxy-D-manno-octulosonic-acid transferase (waaA); EC 2.4.99.12
18. CMP-3-deoxy-α-D-manno-octulosonate + α-Kdo-(2→6)-lipid IVA => Hydrogen Ion + a-Kdo-(2->4)-a-Kdo-(2->6)-lipid IVA + Cytidine monophosphate; enzyme: 3-deoxy-D-manno-octulosonic-acid transferase (waaA); in Cytosol
19. dodecanoyl-[acp] + a-Kdo-(2->4)-a-Kdo-(2->6)-lipid IVA => a holo-[acyl-carrier protein] + (KDO)2-(lauroyl)-lipid IVA; enzyme: Lipid A biosynthesis lauroyl acyltransferase (lpxL); EC 2.3.1.-
20. (KDO)2-(lauroyl)-lipid IVA + myristoyl-[acp] => a holo-[acyl-carrier protein] + (KDO)2-lipid A; enzyme: Lipid A biosynthesis (KDO)2-(lauroyl)-lipid IVA acyltransferase (lpxM); EC 2.3.1.-; in Cytosol
21. (KDO)2-lipid A + ADP-L-glycero-β-D-manno-heptose => Adenosine diphosphate + Hydrogen Ion + heptosyl-Kdo2-lipid A; enzyme: Lipopolysaccharide heptosyltransferase 1 (waaC); EC 2.-.-.-
22. ADP-L-glycero-β-D-manno-heptose + heptosyl-Kdo2-lipid A => Adenosine diphosphate + Hydrogen Ion + (heptosyl)2-Kdo2-lipid A; enzyme: ADP-heptose--LPS heptosyltransferase 2 (waaF); EC 2.-.-.-
23. Uridine diphosphate glucose + (heptosyl)2-Kdo2-lipid A => UDP + Hydrogen Ion + glucosyl-(heptosyl)2-Kdo2-lipid A; enzyme: Lipopolysaccharide core biosynthesis protein rfaG (waaG); EC 2.4.-.-
24. glucosyl-(heptosyl)2-Kdo2-lipid A + Adenosine triphosphate => Adenosine diphosphate + glucosyl-(heptosyl)2-Kdo2-lipid A-phosphate + Hydrogen Ion; enzyme: Lipopolysaccharide core heptose(I) kinase rfaP (waaP); EC 2.7.1.-
25. ADP-L-glycero-β-D-manno-heptose + glucosyl-(heptosyl)2-Kdo2-lipid A-phosphate => Adenosine diphosphate + Hydrogen Ion + glucosyl-(heptosyl)3-Kdo2-lipid A-phosphate; enzyme: Lipopolysaccharide core heptosyltransferase rfaQ (waaQ); EC 2.-.-.-
26. glucosyl-(heptosyl)3-Kdo2-lipid A-phosphate + Adenosine triphosphate => Adenosine diphosphate + Hydrogen Ion + glucosyl-(heptosyl)3-Kdo2-lipid A-bisphosphate; enzyme: Lipopolysaccharide core heptose(II) kinase rfaY (waaY); EC 2.7.1.-
27. UDP-α-D-galactose + glucosyl-(heptosyl)3-Kdo2-lipid A-bisphosphate => galactosyl-glucosyl-(heptosyl)3-Kdo2-lipid A-bisphosphate + UDP + Hydrogen Ion; enzyme: Lipopolysaccharide 1,6-galactosyltransferase (waaB); EC 2.4.1.-
28. galactosyl-glucosyl-(heptosyl)3-Kdo2-lipid A-bisphosphate + Uridine diphosphate glucose => galactosyl-(glucosyl)2-(heptosyl)3-Kdo2-lipid A-bisphosphate + UDP + Hydrogen Ion; enzyme: Lipopolysaccharide 1,3-galactosyltransferase (waaO); EC 2.4.1.44
29. galactosyl-(glucosyl)2-(heptosyl)3-Kdo2-lipid A-bisphosphate + Uridine diphosphate glucose => galactosyl-(glucosyl)3-(heptosyl)3-Kdo2-lipid A-bisphosphate + UDP + Hydrogen Ion; enzyme: Lipopolysaccharide 1,2-glucosyltransferase (waaJ); EC 2.4.1.58
30. ADP-L-glycero-β-D-manno-heptose + galactosyl-(glucosyl)3-(heptosyl)3-Kdo2-lipid A-bisphosphate => Adenosine diphosphate + Hydrogen Ion + lipid A-core; enzyme: Lipopolysaccharide 1,2-N-acetylglucosaminetransferase (waaU); EC 2.4.1.56
31.  lipid A-core [Cytosol] + Adenosine triphosphate [Cytosol] + Water [Cytosol] => Adenosine diphosphate [Cytosol] + Phosphate [Cytosol] + Hydrogen Ion [Cytosol] +  lipid A-core [Periplasmic Space]; enzyme: Lipid A export ATP-binding/permease protein msbA (msbA) in Inner Membrane; EC 3.6.3.-
32. a-Kdo-(2->4)-a-Kdo-(2->6)-lipid IVA + PE(12:0/10:0) => 1,2-Diacyl-sn-glycerol (didodecanoyl, n-C12:0) + phosphoethanolamine-Kdo2-lipid A; enzyme: Phosphoethanolamine transferase eptB (eptB); EC 2.7.-.-
33. Transport: phosphoethanolamine-Kdo2-lipid A [Cytosol] => phosphoethanolamine-Kdo2-lipid A [Extracellular Space]; transporter: lipopolysaccharide transport system (lptG, lptA, lptB, lptD, lptC, lptF, lptE)

## Linked pathways
Pentose Phosphate (SMP0121065) via D-Ribulose 5-phosphate; Glycolysis and Pyruvate Dehydrogenase (SMP0000807) via Fructose 6-phosphate

## Proteins
3-deoxy-D-manno-octulosonic-acid transferase (waaA, P0AC75); Lipopolysaccharide 1,2-glucosyltransferase (waaJ, P27129); Lipid A biosynthesis lauroyl acyltransferase (lpxL, P0ACV0); PTS system mannose-specific EIIAB component (manX, P69797); Bifunctional protein glmU (glmU, P0ACC7); Lipopolysaccharide export system protein lptC (lptC, P0ADV9); UDP-galactopyranose mutase (glf, P37747); Tetraacyldisaccharide 4'-kinase (lpxK, P27300); outer membrane lipopolysaccharide transport and assembly complex - LptD subunit (lptD, P31554); outer membrane lipopolysaccharide transport and assembly complex - LptE subunit (lptE, P0ADC1); Glucosamine--fructose-6-phosphate aminotransferase [isomerizing] (glmS, P17169); Lipopolysaccharide export system protein lptA (lptA, P0ADV1); Phosphocarrier protein HPr (ptsH, P0AA04); 2-dehydro-3-deoxyphosphooctonate aldolase (kdsA, P0A715); UDP-3-O-[3-hydroxymyristoyl] N-acetylglucosamine deacetylase (lpxC, P0A725); Acyl-[acyl-carrier-protein]--UDP-N-acetylglucosamine O-acyltransferase (lpxA, P0A722); Protein gutQ (gutQ, P17115); Lipopolysaccharide 1,3-galactosyltransferase (waaO, P27128); Lipid A export ATP-binding/permease protein msbA (msbA, P60752); Mannose permease IID component (manZ, P69805); Mannose permease IIC component (manY, P69801); Lipopolysaccharide export system permease protein lptG (lptG, P0ADC6); 3-deoxy-D-manno-octulosonate 8-phosphate phosphatase (kdsC, P0ABZ4); Lipopolysaccharide export system permease protein lptF (lptF, P0AF98); Lipopolysaccharide export system ATP-binding protein lptB (lptB, P0A9V1); Lipopolysaccharide core biosynthesis protein rfaG (waaG, P25740); Lipopolysaccharide core heptosyltransferase rfaQ (waaQ, P25742); Phosphoethanolamine transferase eptB (eptB, P37661); (3R)-3-hydroxymyristoyl-[acp]; Lipopolysaccharide heptosyltransferase 1 (waaC, P24173); Lipopolysaccharide core heptose(I) kinase rfaP (waaP, P25741); ADP-heptose--LPS heptosyltransferase 2 (waaF, P37692); Lipopolysaccharide 1,6-galactosyltransferase (waaB, P27127); Lipopolysaccharide 1,2-N-acetylglucosaminetransferase (waaU, P27242); 3-deoxy-manno-octulosonate cytidylyltransferase (kdsB, P04951); Lipopolysaccharide core heptose(II) kinase rfaY (waaY, P27240); myristoyl-[acp]; dodecanoyl-[acp]; Arabinose 5-phosphate isomerase (kdsD, P45395); UDP-2,3-diacylglucosamine hydrolase (lpxH, P43341); Phosphoglucosamine mutase (glmM, P31120); UDP-3-O-[3-hydroxymyristoyl] glucosamine N-acyltransferase (lpxD, P21645); Lipid-A-disaccharide synthase (lpxB, P10441); Lipid A biosynthesis (KDO)2-(lauroyl)-lipid IVA acyltransferase (lpxM, P24205)

## Metabolites
(KDO)2-(lauroyl)-lipid IVA; (KDO)2-lipid A; (heptosyl)2-Kdo2-lipid A; 1,2-Diacyl-sn-glycerol (didodecanoyl, n-C12:0); 2,3-bis[(3R)-3-hydroxymyristoyl]-α-D-glucosaminyl 1-phosphate; 3-deoxy-D-manno-octulosonate; 3-deoxy-D-manno-octulosonate 8-phosphate; ADP-L-glycero-β-D-manno-heptose; Acetic acid; Acetyl-CoA; Adenosine diphosphate; Adenosine triphosphate; CMP-3-deoxy-α-D-manno-octulosonate; Coenzyme A; Cytidine monophosphate; Cytidine triphosphate; D-Arabinose 5-phosphate; D-Fructose; D-Ribulose 5-phosphate; Fructose 6-phosphate; Glucosamine 6-phosphate; Glucosamine-1P; Hydrogen Ion; L-Glutamic acid; L-Glutamine; N-Acetyl-glucosamine 1-phosphate; PE(12:0/10:0); Phosphate; Phosphoenolpyruvic acid; Pyrophosphate; UDP; UDP-2-N,3-O-bis[(3R)-3-hydroxytetradecanoyl]-α-D-glucosamine; UDP-3-O-(3-hydroxymyristoyl)-α-D-glucosamine; UDP-3-O-[(3R)-3-hydroxymyristoyl]-N-acetyl-α-D-glucosamine; UDP-D-Galacto-1,4-furanose; UDP-α-D-galactose; Uridine 5'-monophosphate; Uridine diphosphate glucose; Uridine diphosphate-N-acetylglucosamine; Uridine triphosphate; Water; a holo-[acyl-carrier protein]; a-Kdo-(2->4)-a-Kdo-(2->6)-lipid IVA; galactosyl-(glucosyl)2-(heptosyl)3-Kdo2-lipid A-bisphosphate; galactosyl-(glucosyl)3-(heptosyl)3-Kdo2-lipid A-bisphosphate; galactosyl-glucosyl-(heptosyl)3-Kdo2-lipid A-bisphosphate; glucosyl-(heptosyl)2-Kdo2-lipid A; glucosyl-(heptosyl)2-Kdo2-lipid A-phosphate; glucosyl-(heptosyl)3-Kdo2-lipid A-bisphosphate; glucosyl-(heptosyl)3-Kdo2-lipid A-phosphate; heptosyl-Kdo2-lipid A; lipid A disaccharide; lipid A-core; lipid IVA; phosphoethanolamine-Kdo2-lipid A; α-Kdo-(2→6)-lipid IVA

## References
PMID 17362200